# acbd7, acyl-CoA binding domain containing 7 (Danio rerio)

Lipid-related gene in the LIPID MAPS Proteome Database (LMP012183). Gene ID 619256. UniProt Q4V8S5.

Synonyms: zgc:114176
Similarity: Contains ACB (acyl-CoA-binding) domain.
GO function: fatty-acyl-CoA binding (IEA)
Domains: Acyl-CoA-binding protein, ACBP; FERM/acyl-CoA-binding protein, 3-helical bundle